cypermethrin
Drosophila melanogaster, Comparative Toxicogenomics Database, MeSH C017160

Cypermethrin results in increased expression of protein:
- HSP70 (PMID 12581485)

Interactions in context:
- MDR65 mRNA results in decreased susceptibility to cypermethrin (PMID 28803989)
